Relations of Homo sapiens NRG1 in Comparative Toxicogenomics Database, through Pathway Commons
This database curates links between chemicals and genes. Its gene-to-gene pairs are inferred by rule, often only because both genes are linked to the same chemical, so the cited papers may not show a direct effect.

NRG1 changes the state of AKT1 [PMID 1374684, 1381348, 2466336, 2833705, 7543144, 7624799 and 116 more]; ERBB2 [PMID 1688559, 1706616, 2022652, 2543678, 7478576, 7556068 and 25 more]; ERBB3 [PMID 1688559, 1706616, 2022652, 2543678, 7478576, 7556068 and 25 more]; ESR1 [PMID 26502914]; MAPK1 [PMID 1313429, 1330321, 1708307, 3919143, 7683662, 7750573 and 107 more]; MAPK3 [PMID 1313429, 1330321, 1708307, 3919143, 7683662, 7750573 and 107 more]; MYC [PMID 26502914].
NRG1 controls expression of MMP9; MYC [PMID 26502914].
NRG1 has its expression controlled by IL1B; LHB; NOG [PMID 27188386].
NRG1 is affected by (-)-epigallocatechin 3-gallate [PMID 20346928, 22079256]; 1-nitropyrene [PMID 19041380]; 2,2',4,4',5,5'-hexachlorobiphenyl [PMID 23146750]; 2,2',4,4'-Tetrabromodiphenyl ether [PMID 23146750]; 2,3,7,8-tetrachlorodibenzodioxine [PMID 23152189]; 4,4'-sulfonyldiphenol [PMID 27685785, 31601247]; AACOCF3 [PMID 15231676]; Aflatoxin B2 alpha [PMID 30157460]; Aluminum [PMID 31945389]; Arsenic [PMID 19945496, 24675094, 25304211]; Arsenic Trioxide [PMID 22521957]; Butylparaben [PMID 26502914]; CGP 52608 [PMID 28238834]; LY294002 [PMID 23071612]; N(alpha)-methyl-L-tryptophan [PMID 31054353]; PCB138 [PMID 21703328]; Resveratrol [PMID 12002526, 17651959]; S-(1,2-dichlorovinyl)-L-cysteine [PMID 35811015]; SC560 [PMID 14633654]; U0126 [PMID 23071612]; acrylamide [PMID 32763439]; aflatoxin B1 [PMID 27153756]; all-trans-retinoic acid [PMID 21934132, 23724009]; amiodarone [PMID 36586010]; antimycin A [PMID 33512557].
NRG1 is affected by aristolochic acid A [PMID 33212167]; arsenite(3-) [PMID 23974009]; azoxystrobin [PMID 33512557]; benzo[a]pyrene [PMID 27901495, 30157460]; benzo[a]pyrene diol epoxide I [PMID 19150397, 20382639]; benzo[e]pyrene [PMID 30157460]; bisphenol A [PMID 27271280, 31601247]; bisphenol F [PMID 31601247]; butan-1-ol [PMID 29432896]; butanal [PMID 26079696]; cadmium atom [PMID 21120746]; cadmium dichloride [PMID 12160620]; cannabidiol [PMID 36519830]; celecoxib [PMID 16357062]; clozapine [PMID 19502011]; cobalt dichloride [PMID 19320972]; copper(II) sulfate [PMID 19549813]; coumarin [PMID 35688186]; crocidolite asbestos [PMID 24160326]; cyclophosphamide [PMID 21527772]; cyclosporin A [PMID 20106945, 22147139, 33631201]; dimethylarsinic acid [PMID 17720352]; dimethylarsinous acid [PMID 20886546]; dorsomorphin [PMID 27188386]; doxorubicin [PMID 28940058, 29803840].
NRG1 is affected by entinostat [PMID 26272509, 27188386]; etoposide [PMID 29397400]; fonofos [PMID 22847954]; fulvestrant [PMID 26502914, 31601247]; gemcitabine [PMID 17039268]; lipopolysaccharide [PMID 35811015]; methapyrilene [PMID 30157460]; methotrexate [PMID 21678067]; methyl methanesulfonate [PMID 21527772]; methylarsonous acid [PMID 24625837]; methylmercury chloride [PMID 28001369]; nickel atom [PMID 24768652, 25583101]; nickel dichloride [PMID 17312168]; nickel sulfate [PMID 22714537]; ochratoxin A [PMID 16843263, 17311002, 18039657, 18413839, 22046346, 22124623 and 10 more]; panobinostat [PMID 26272509, 27188386]; parathion [PMID 22847954]; perfluorooctanoic acid [PMID 25868421]; phenobarbital [PMID 19159669]; phenylmercury acetate [PMID 26272509, 27188386]; picoxystrobin [PMID 33512557]; potassium chromate [PMID 22079256]; propanal [PMID 26079696]; propylparaben [PMID 26502914]; prostaglandin E2 [PMID 16357062].
NRG1 is affected by pyrimidifen [PMID 33512557]; raloxifene hydrochloride [PMID 26502914]; rotenone [PMID 33512557, 36586010]; silicon dioxide [PMID 25351596, 25895662]; sodium arsenite [PMID 28589171, 30137596, 36586010]; sulforaphane [PMID 31838189]; sunitinib [PMID 31533062]; tamoxifen [PMID 26502914]; tebufenpyrad [PMID 33512557]; temozolomide [PMID 31758290]; tephrosin [PMID 20056314]; terbufos [PMID 22847954]; trichostatin A [PMID 24935251, 26272509, 27188386]; troglitazone [PMID 19140230]; valproic acid [PMID 19101580, 23179753, 24383497, 24935251, 26272509, 27188386 and 2 more]; vorinostat [PMID 26272509, 27188386]; zoledronic acid [PMID 24714768].
NRG1 is in a complex with RORA.